Compound: Very-long-chain alpha-carboxyacyl-CoA
KEGG compound C22857

Properties
- Formula: C27H43N7O19P3SR

Reactions
- ATP + Very-long-chain acyl-CoA + HCO3- <=> ADP + Orthophosphate + Very-long-chain alpha-carboxyacyl-CoA (R13256, EC 6.4.1.-)
- Meromycoloyl-[acp] + Very-long-chain alpha-carboxyacyl-CoA + alpha,alpha-Trehalose <=> Trehalose mycolic-beta-ketoester + CoA + CO2 + Acyl-carrier protein (R13275)

Pathways
- Mycolic acid biosynthesis (map00074)
- Metabolic pathways (map01100)
- Biosynthesis of secondary metabolites (map01110)

Modules
- Mycolic acid biosynthesis, meromycolic acid + alpha-carboxyacyl-CoA + trehalose => TMM => TDM/mAGP/GMM (M00887)

Comment
- Generic compound in reaction hierarchy

Cross-references
- PubChem: 497620209
